Curated chemical-gene interactions, Comparative Toxicogenomics Database
Organism: Drosophila melanogaster

Effects on cell and tissue processes:
- the compound inhibits the reaction [USP2 gene mutant form results in decreased pupation] (PMID 26756164)

Compound: Calcium, Dietary (MeSH D002136)
